Organism: Escherichia coli K-12 MG1655
EC: 5.3.1.6
General function: Involved in carbohydrate metabolic process
Specific function: In addition to its activity on D-ribose 5-phosphate it probably also has activity on D-allose 6-phosphate

Reactions
D-Allose 6-phosphate => D-Allulose-6-phosphate (PMID 22102590)
D-Ribose-5-phosphate <=> D-Ribulose 5-phosphate
aldehydo-D-allose 6-phosphate => D-allulose 6-phosphate + D-Allulose-6-phosphate

Pathways
Carbon fixation in photosynthetic organisms (ec00710); Fructose and mannose metabolism (ec00051); Metabolic pathways (eco01100); Microbial metabolism in diverse environments (ec01120); Pentose phosphate pathway (ec00030)

Metabolites
aldehydo-D-allose 6-phosphate; D-Allose 6-phosphate; D-Allulose-6-phosphate; D-Ribose-5-phosphate; D-Ribulose 5-phosphate

Gene Ontology
Function: catalytic activity; intramolecular oxidoreductase activity; intramolecular oxidoreductase activity, interconverting aldoses and ketoses; isomerase activity; ribose-5-phosphate isomerase activity
Process: alcohol metabolic process; carbohydrate metabolic process; glucose catabolic process; glucose metabolic process; hexose metabolic process; metabolic process; monosaccharide metabolic process; pentose-phosphate shunt; primary metabolic process; small molecule metabolic process

References
PMID 9278503, PMID 7984428, PMID 7610040, PMID 16738553, PMID 9401019, PMID 1840580, PMID 8576032

Protein: Ribose-5-phosphate isomerase B (rpiB, b4090, UniProt P37351); also called Phosphoriboisomerase B